# Melittin (gene MELT, UniProt P68407, HMDBP13931); also called MEL, MLT

Organism: Apis cerana cerana
Specific function: Main toxin of bee venom with strong hemolytic activity and antimicrobial activity. It has enhancing effects on bee venom phospholipase A2 activity. This amphipathic toxin binds to negatively charged membrane surface and forms pore by inserting into lipid bilayers inducing the leakage of ions and molecules and the enhancement of permeability that ultimately leads to cell lysis. It acts as a voltage-gated pore with higher selectivity for anions over cations. The ion conductance has been shown to be voltage-dependent. Self-association of melittin in membranes is promoted by high ionic strength, but not by the presence of negatively charged lipids. In vivo, intradermal injection into healthy human volunteers produce sharp pain sensation and an inflammatory response. It produces pain by activating primary nociceptor cells directly and indirectly due to its ability to activate plasma membrane phospholipase A2 and its pore-forming activity.
Domains: Melittin (PF01372)

## Gene Ontology
Biological process: ion transport; hemolysis in other organism
Cellular component: extracellular region; pore complex; other organism cell membrane
Molecular function: protein kinase inhibitor activity; toxin activity; porin activity